Impact of Intramammary Escherichia coli Challenge on Liver and Mammary Transcriptome and Cross-Talk in Dairy Cows during Early Lactation Using RNAseq
The Impact of Intramammary Escherichia coli Challenge on Liver and Mammary Transcriptome and Cross-Talk in Dairy Cows during Early Lactation Using RNAseq. K. M. Moyes, et al. PLoS One. 2016;11(6):e0157480. PMC4919052, F6

Reported is the cross-talk among the transcription factors (TF) in bovine liver uncovered to be either activated or inhibited by Ingenuity Pathway Analysis (IPA; from ). The potential up-stream endogenous chemicals, growth factors, and cytokines affecting the activation or inhibition of the TF are estimated by IPA. The TF network included all the TF and ligand-dependent nuclear receptors. The network allows visualizing the interaction among TF, the overall estimated activation or inhibition, the up- or down-regulation, the up-stream activators or inhibitors, and the enriched functions (light blue shade) or pathways (yellow shade) with the larger number of differentially expressed genes.

Text mining of the figure suggests these Homo sapiens genes: TF, IL1B, IRF1, IRF2, HNF4A, MYC, AHR, NFE2L2, STAT3, PPARGC1A, IL5, IL10, IL17A, IL13, IFNB1, IFNG, AGT, LEP
